# RNA pseudouridylate synthase domain-containing protein 4 (gene RPUSD4, UniProt Q96CM3, HMDBP09201, locus 11q24.2)

Organism: Homo sapiens
Type: enzyme
EC: 5.4.99.-
Location: Cytoplasmic
General function: Involved in RNA binding
Domains: PseudoU_synth_2 (PF00849)

## Associated metabolites
Pseudouridine

## Gene Ontology
Function: isomerase activity; nucleic acid binding; catalytic activity; intramolecular transferase activity; rna binding; pseudouridine synthase activity; binding
Process: metabolic process; pseudouridine synthesis; rna modification; rna metabolic process; cellular macromolecule metabolic process; macromolecule metabolic process

## References
PMID 14702039, PMID 15489334